Reaction: H2O + Dynorphin B (1-13) <-> Peptide + Val-Val-Thr (SABIO-RK)
MetaNetX Reaction: MNXR131443

Homo sapiens: endothelin-converting enzyme 1 (EC 3.4.24.71), ECE2 (P0DPD6). Source: Characterization of endothelin-converting enzyme-2. Implication for a role in the nonclassical processing of regulatory peptides (PMID 12560336).
  H2O + Dynorphin B (1-13) => Peptide + Val-Val-Thr; rate law Michaelis-Menten; recombinant; pH 5.5, 37 °C; concentration(unknown compound) 5e-10 to 3e-09 M, Km(Dynorphin B (1-13)) 4.84e-05 ± 4.1e-06 M, kcat/Km(Dynorphin B (1-13)) 1.8e+05 M^-1 s^-1, concentration(Dynorphin B (1-13)) 2e-07 to 0.0001 M, kcat 8.8 ± 0.5 s^-1